Reactions of EC class 7.2.4 outside named pathways (BKMS-react)

- biotin-dependent malonate decarboxylase (EC 7.2.4.4): malonate + H+ + Na+[side 1] = acetate + CO2 + Na+[side 2]
   note: natural substrates
   ids: MetaCyc RXN-9774; BRENDA BR48971
- oxaloacetate decarboxylase (Na+ extruding) (EC 7.2.4.2): oxaloacetate + 2 Na+[side 1] = pyruvate + CO2 + 2 Na+[side 2]
   note: natural substrates
   ids: MetaCyc RXN-19736; BRENDA BR52489
- biotin-dependent malonate decarboxylase (EC 7.2.4.4): malonate + H+ = acetate + CO2
   note: natural substrates, multi-step reaction
   ids: MetaCyc RXN-19735; BRENDA BS397718
- carboxybiotin decarboxylase (EC 7.2.4.1): Carboxybiotinyl-[protein] + H+ <=> Biotinyl-[protein] + CO2
   note: natural substrates, protein
   ids: